6 reactions in ModelSEED biochemistry, ordered through shared intermediates.

1. unnamed reaction (rxn41807): 5 NADPH + 2 S-Adenosyl-L-methionine + Acetyl-CoA + 7 H+ + 5 Malonyl-CoA + ACP <=> 4 H2O + 5 NADP + 6 CoA + 5 CO2 + 2 S-Adenosyl-homocysteine + CPD-17136
2. unnamed reaction (rxn44164): ATP + L-Tyrosine + CPD-17136 <=> PPi + AMP + ACP + prebassianin A
3. unnamed reaction (rxn46446): prebassianin A => bassianin
4. desmethylbassionin synthetase (rxn45958): 5 NADPH + S-Adenosyl-L-methionine + Acetyl-CoA + 8 H+ + 5 Malonyl-CoA + ACP <=> 4 H2O + 5 NADP + 6 CoA + 5 CO2 + S-Adenosyl-homocysteine + CPD-17135
5. unnamed reaction (rxn43660): ATP + L-Tyrosine + CPD-17135 <=> PPi + AMP + ACP + preDMB A
6. unnamed reaction (rxn47808): preDMB A => desmethylbassianin

Name of this MetaCyc pathway: bassianin and desmethylbassianin biosynthesis
Classes: Polyketide Biosynthesis; Secondary Metabolite Biosynthesis